OSM1 (SGD:S000003812)
Organism: Saccharomyces cerevisiae S288C
Type: Gene Ontology causal activity model

Annotated activities:
- OSM1 has fumarate reductase (NADH) activity [direct assay: PMID 9587404]
- OSM1 acts in FAD metabolic process [mutant phenotype: PMID 17345583]
- OSM1 acts in protein folding in endoplasmic reticulum [mutant phenotype: PMID 25378625]
Other statements:
- OSM1 (located in endoplasmic reticulum) [direct assay: PMID 25378625]
- OSM1 (located in mitochondrion) [high throughput direct assay: PMID 16823961]